Glycolysis in Methylacidiphilum infernorum (isolate V4) (Methylokorus infernorum (strain V4))

Class: Carbohydrate degradation

Sub-pathway: pyruvate from D-glyceraldehyde 3-phosphate
Step 3 of 5: 2,3-bisphosphoglycerate-dependent phosphoglycerate mutase, gene gpmA (Minf_0600), UniProt B3DZZ7, EC 5.4.2.11
  (2R)-2-phosphoglycerate = (2R)-3-phosphoglycerate [RHEA:15901]
  Function: Catalyzes the interconversion of 2-phosphoglycerate and 3-phosphoglycerate.
  Evidence for the pathway: by sequence model
